A KEGG ortholog group

Pathways
- Legionellosis (map05134)

Name of this ortholog: GTP-binding protein LepA
KEGG ortholog K03596
Symbol: lepA

Genes in model organisms
- Escherichia coli K-12 MG1655: lepA
- Bacillus subtilis subsp. subtilis 168: lepA
- Mycobacterium tuberculosis H37Rv: lepA
- Pseudomonas aeruginosa PAO1: lepA
- Synechocystis sp. PCC 6803: lepA

Cross-references
- COG: COG0481

References
- Liu H et al. Interrupted catalysis: the EF4 (LepA) effect on back-translocation. J Mol Biol 396:1043-52 (2010) doi:10.1016/j.jmb.2009.12.043
- Newton HJ et al. Molecular pathogenesis of infections caused by Legionella pneumophila. Clin Microbiol Rev 23:274-98 (2010) doi:10.1128/CMR.00052-09
- Shin S and Roy CR. Host cell processes that influence the intracellular survival of Legionella pneumophila. Cell Microbiol 10:1209-20 (2008) doi:10.1111/j.1462-5822.2008.01145.x
